EC 1.1.3.8: L-gulonolactone oxidase (BRENDA) (part 1 of 2)
Reaction: L-gulono-1,4-lactone + O2 = L-xylo-hex-2-ulono-1,4-lactone + H2O2
Class: Oxidoreductases > Acting on the CH-OH group of donors > With oxygen as acceptor
Synonyms: At5g11540, AtGulLO2, AtGulLO3, AtGulLO5, GLO, GLOase, GulLO, GulLO3, GulLO5, GULO, gulonolactone oxidase, L-GulL oxidase, L-gulono-1,4-lactone dehydrogenase, L-gulono-1,4-lactone oxidase, L-gulono-gamma-lactone dehydrogenase, L-gulono-gamma-lactone oxidase, L-gulono-gamma-lactone: O2 oxidoreductase, L-gulono-gamma-lactone:oxidoreductase, L-gulonolactone oxidase, LGO
KEGG pathways: Ascorbate and aldarate metabolism
MetaCyc pathways: L-ascorbate biosynthesis IV (animals, D-glucuronate pathway)
BRENDA pathways: ascorbate metabolism

Protein in Rattus norvegicus: studied in [Krasnov 1998, Puskas 1998, Yagi 1997, Fujitsuka 1993, Koshizaka 1988, Wallace 1985, Nishikimi 1981, Nishikimi 1979, Nishikimi 1977, Nishikimi 1976, Ayaz 1976, Kenney 1976, Nakagawa 1975, Nakagawa 1970, Eliceiri 1969]; expression in wild type and in vitamin-C-deficient Arabidopsis thaliana [Radzio 2003]
Reaction and mechanism in Rattus norvegicus: L-gulono-1,4-lactone + O2 = L-xylo-hex-2-ulono-1,4-lactone + H2O2 (product isomerizes spontaneously to L-ascorbate) [Krasnov 1998, Puskas 1998, Yagi 1997, Fujitsuka 1993, Koshizaka 1988, Wallace 1985, Nishikimi 1981, Nishikimi 1979, Nishikimi 1977, Nishikimi 1976, Ayaz 1976, Kenney 1976, Nakagawa 1975, Nakagawa 1970, Eliceiri 1969]
Natural substrates and products in Rattus norvegicus: L-gulono-1,4-lactone + O2 -> L-xylo-hex-3-ulonolactone + H2O2 [Krasnov 1998, Puskas 1998, Yagi 1997, Fujitsuka 1993, Koshizaka 1988, Wallace 1985, Nishikimi 1981, Nishikimi 1979, Nishikimi 1977, Nishikimi 1976, Ayaz 1976, Kenney 1976, Nakagawa 1975, Nakagawa 1970, Eliceiri 1969]; presence of a alternative pathway for vitamin C production in plants which can circumvent steps of the D-mannose pathway [Radzio 2003]
Substrates and products in Rattus norvegicus: L-gulono-1,4-lactone + O2 -> L-xylo-hex-3-ulonolactone + H2O2 (product: product isomerizes spontaneously to L-ascorbate) [Krasnov 1998, Puskas 1998, Yagi 1997, Fujitsuka 1993, Koshizaka 1988, Wallace 1985, Nishikimi 1981, Nishikimi 1979, Nishikimi 1977, Nishikimi 1976, Ayaz 1976, Kenney 1976, Nakagawa 1975, Nakagawa 1970, Eliceiri 1969]; creatol + O2 -> methylguanidine + ? (creatone A and creatone B are intermediates) [Fujitsuka 1993]; L-gulono-1,4-lactone + 2,6-dichlorophenolindophenol + O2 -> L-ascorbic acid + ? [Nakagawa 1970]; L-gulono-1,4-lactone + phenazine methosulfate + O2 -> L-ascorbic acid + ? [Nakagawa 1970]; L-gulono-1,4-lactone + phenazine methosulfate + O2 -> L-ascorbic acid + ? (reaction also takes place under anaerobic conditions) [Eliceiri 1969]
Cofactors in Rattus norvegicus: flavin (covalently bound, flavoenzyme) [Krasnov 1998, Fujitsuka 1993, Nishikimi 1981, Nishikimi 1977, Nishikimi 1976, Nakagawa 1975, Nakagawa 1970]; FAD (covalently-bound) [Yagi 1997, Koshizaka 1988, Kenney 1976]; FAD (8alpha-(N1-histidyl)riboflavin is the cofactor structure determined by high-voltage paper electrophoresis) [Nishikimi 1979, Kenney 1976]
Activators (+) in Rattus norvegicus: alamethicin (0.1 mg per mg protein 7.5% activation) [Puskas 1998]; Triton X-100 (addition to intact microsomes results in a concentration dependent increase in gulonolactone oxidase activity, 38% activation with 5 mg Triton X-100 per mg protein) [Puskas 1998]; phenazine methosulfate (under aerobic conditions activity enhancement, under anaerobic conditions electron acceptor) [Eliceiri 1969]; potassium ferricyanide (under aerobic conditions activity enhancement, under anaerobic conditions electron acceptor) [Eliceiri 1969]
Inhibitors (-) in Rattus norvegicus: Cd2+ (0.1 mM concentration 13% inhibition) [Nakagawa 1970]; Hg2+ (0.1 mM concentration 98% inhibition) [Nakagawa 1970]; Na2S (2 mM concentration 76% inhibition, 20 mM concentration 94% concentration) [Nakagawa 1970]; Na2SO3 (5 mM concentration, 33% inhibition, 20 mM concentration 61% inhibition) [Nakagawa 1970]; p-Nitrothiophenol (0.5 mM concentration 72% inhibition) [Nakagawa 1970]
KM in Rattus norvegicus: 0.005 mM for L-gulono-1,4-lactone (at pH 7.4) [Fujitsuka 1993]; 4.28 mM for creatol (at pH 9.0) [Fujitsuka 1993]; 12.8 mM for creatol (at pH 7.4) [Fujitsuka 1993]; 0.066 mM for L-gulono-1,4-lactone [Nishikimi 1979, Nishikimi 1976]
Specific activity in Rattus norvegicus: 100 µmol/min/mg (after transfection in guinea pig cells) [Krasnov 1998]; 0.016-0.02 µmol/min/mg (enzyme expressed in silkworm cells) [Yagi 1997]; 0.078 µmol/min/mg (methylguanidine synthesis) [Fujitsuka 1993]; 1.11 µmol/min/mg (L-ascorbate synthesis) [Fujitsuka 1993]; 0.54 µmol/min/mg [Nishikimi 1979, Nishikimi 1976]
Localisation in Rattus norvegicus: microsome (integral membrane protein in the endoplasmic reticulum) [Krasnov 1998, Puskas 1998, Koshizaka 1988, Nakagawa 1975, Eliceiri 1969]; microsome [Fujitsuka 1993, Nishikimi 1981, Nishikimi 1979, Nishikimi 1977, Ayaz 1976, Kenney 1976, Nakagawa 1970]
Source tissue in Rattus norvegicus: liver [Puskas 1998, Yagi 1997, Fujitsuka 1993, Koshizaka 1988, Wallace 1985, Nishikimi 1981, Nishikimi 1979, Nishikimi 1977, Ayaz 1976, Kenney 1976, Nakagawa 1975, Nakagawa 1970, Eliceiri 1969]
Subunits in Rattus norvegicus: oligomer (x * 51000, SDS-PAGE) [Nishikimi 1979, Nishikimi 1976]; oligomer [Nishikimi 1977]
Molecular weight in Rattus norvegicus: 51000 Da (expressed in silkworm cells, SDS-PAGE) [Yagi 1997]; 50000 Da (SDS-PAGE) [Fujitsuka 1993]; 50610 Da (amino acid composition) [Koshizaka 1988]; 51000 Da (x * 51000, SDS-PAGE) [Nishikimi 1979, Nishikimi 1976]; 500000 Da (gel filtration) [Nishikimi 1979, Nishikimi 1976]; 100000 Da (gel filtration) [Nakagawa 1970]; 450000 Da (gel filtration) [Eliceiri 1969]
pH optimum in Rattus norvegicus: 7.5 (L-ascorbate synthesis) [Fujitsuka 1993]; 9 (synthesis of methylguanidine) [Fujitsuka 1993]; 7.4 [Wallace 1985]; 7.5 [Nishikimi 1976]; 7.8 [Eliceiri 1969]
pH range in Rattus norvegicus: 6.5-8.3 (activity stable) [Eliceiri 1969]
Temperature optimum in Rattus norvegicus: 37 °C [Puskas 1998, Fujitsuka 1993, Nishikimi 1976, Nakagawa 1970, Eliceiri 1969]
Thermal stability in Rattus norvegicus: 49 °C (10 min 10% activity) [Eliceiri 1969]
Stability in Rattus norvegicus: highly resistant to proteolytic treatment both in native and in disrupted microsomes [Puskas 1998]
Storage in Rattus norvegicus: -20 C, 1 month, 100% activity [Nishikimi 1976]; -20 C, 2 days, frozen homogenate, activity declines rapidly [Ayaz 1976]; -80 C, overnight, frozen liver, 100% activity [Ayaz 1976]; 4°C, 2 weeks, 90% activity loss [Eliceiri 1969]
Cloning in Rattus norvegicus: expressed in Escherichia coli JM109, transfected into guinea pig cell line 104C1 [Krasnov 1998]; expressed in COS1-cells [Yagi 1997]; expressed in silkworm cell line BmN4 with baculovirus vector [Yagi 1997]
Application in Rattus norvegicus: nutrition (2fold increase in vitamin C content in wild type Arabidopsis thaliana leaf upon expression of enzyme, in vitamin-C-deficient plants, rescued vitamin C content upon enzyme expression is equal or higher than in wild type leaf) [Radzio 2003]
Names used in Rattus norvegicus: GLO [Krasnov 1998, Yagi 1997, Wallace 1985]

Protein in Arabidopsis thaliana: GULLO5 (O81030), GULLO2 (Q6NQ66), GULLO3 (Q9LYD8) (GULLO5 (O81030): AtGulLO5; isozyme AtGulLO5; GULLO2 (Q6NQ66): AtGulLO2; isozyme AtGulLO2; GULLO3 (Q9LYD8): AtGulLO3; isozyme AtGulLO3) [Maruta 2010]; studied in [Lisko 2013]; GULLO5 (O81030), GULLO3 (Q9LYD8) [Aboobucker 2017]
Natural substrates and products in Arabidopsis thaliana: L-gulono-1,4-lactone + O2 -> L-ascorbate + H2O2 [Maruta 2010]; the enzyme catalyzes the reaction of L-gulonolactone oxidase, EC 1.1.3.8, producting L-ascorbate, but has sequence similarities to D-arabinono-1,4-lactone oxidase, EC 1.1.3.37 [Maruta 2010]
Substrates and products in Arabidopsis thaliana: L-galactono-1,4-lactone + O2 -> L-ascorbic acid + H2O2 [Aboobucker 2017]; L-gulono-1,4-lactone + cytochrome C -> L-ascorbate + ? [Aboobucker 2017]; no dehydrogenase or oxidase activity with L-galactono-1,4-lactone, D-galactono-1,4-lactone, and D-gluconic acid-gamma-lactone. No oxidase activity with L-gulono-1,4-lactone [Aboobucker 2017]
Cofactors in Arabidopsis thaliana: FAD [Aboobucker 2017]
Inhibitors (-) in Arabidopsis thaliana: L-gulono-1,4-lactone (enzyme activity is inhibited when L-gulono-1,4-lactone concentration is increased to 400 mM) [Aboobucker 2017]; NaCl (inhibitory (20-70% residual activity) between 5 and 300 mM) [Aboobucker 2017]
KM in Arabidopsis thaliana: 33.8 mM for L-gulono-1,4-lactone (at pH and 25°C) [Aboobucker 2017]
kcat in Arabidopsis thaliana: 0.005 s-1 for L-gulono-1,4-lactone (at pH 8.0 and 25°C) [Aboobucker 2017]
Specific activity in Arabidopsis thaliana: 4.7 µmol/min/mg (pH 8, 25°C) [Aboobucker 2017]
Function in Arabidopsis thaliana: physiological function (The enzyme is involved in biosynthesis of L-ascorbic acid, that has a key role in protecting plant cells and tissues from oxidative stress caused by multiple forms of abiotic stress. Arabidopsis thaliana lines overexpressing a myo-inositol oxygenase or an L-gulono-1,4-lactone oxidase, contain elevated ascorbate and display enhanced growth and biomass accumulation of both aerial and root tissues, marked positive effect in plant growth in lines engineered to contain elevated vitamin C content) [Lisko 2013]; physiological function (Nicotiana benthamiana leaves expressing GulLO3 do not show an increase in ascorbate content, but ascorbate content is increased in all leaves fed with L-gulono-1,4-lactone compared to water fed controls. Isoform GulLO3 protein is regulated post-transcriptionally by rapid turnover) [Aboobucker 2017]; physiological function (Nicotiana benthamiana leaves expressing GulLO5 do not show an increase in ascorbate content) [Aboobucker 2017]
Expression in Arabidopsis thaliana: up-regulated (L-gulono-1,4-lactone induces the enzyme, overview) [Maruta 2010]
Localisation in Arabidopsis thaliana: cell wall [Aboobucker 2017]
Source tissue in Arabidopsis thaliana: seedling [Lisko 2013]; leaf [Aboobucker 2017]
Variants in Arabidopsis thaliana: Arabidopsis thaliana lines overexpressing a myo-inositol oxygenase or an L-gulono-1,4-lactone oxidase, contain elevated ascorbate and display enhanced growth and biomass accumulation of both aerial and root tissues, marked positive effect in plant growth in lines engineered to contain elevated vitamin C content. The transgenic lines are tolerant to a wide range of abiotic stresses including salt, cold, and heat and ascorbate content of the transgenic lines remained higher than those of controls under the abiotic stresses tested. Also the effects of exposure to pyrene, a known inducer of oxidative stress in plants (leading to stunted growth of the aerial tissue, reduction in the number of root hairs, and inhibition of leaf expansion in wild-type plants) are less severe in the overexpressers [Lisko 2013]
Subunits in Arabidopsis thaliana: x * 65000, calculated from sequence [Aboobucker 2017]; x * 65000, His6-tagged enzyme, SDS-PAGE [Aboobucker 2017]
pH optimum in Arabidopsis thaliana: 6 (assay at) [Maruta 2010]; 8-9 [Aboobucker 2017]; 9 [Aboobucker 2017]
pH range in Arabidopsis thaliana: 8-9 (the enzyme has a higher activity between pH 8.0 and 9.0 compared to lower pH) [Aboobucker 2017]
Temperature optimum in Arabidopsis thaliana: 25 °C (assay at) [Maruta 2010]; 40 °C [Aboobucker 2017]
Temperature range in Arabidopsis thaliana: 20-40 °C (the activity of the enzyme increases by up to 3fold when the temperature is changed from 20 to 25°C and the same is true until 35°C. At 40°C, the activity increases by at least another 1fold) [Aboobucker 2017]
pI in Arabidopsis thaliana: 8.2 (isoelectric focusing) [Aboobucker 2017]; 8.2 (calculated from sequence) [Aboobucker 2017]
Cloning in Arabidopsis thaliana: gene AtGulLO2, transgenic expression of the isozyme in Nicotiana tabacum BY-2 cells, the overexpression does not affect the cells. Expression of His-tagged isozyme in Escherichia coli strain BL21(DE3)pLysS is not successful [Maruta 2010]; gene AtGulLO3, transgenic expression of the isozyme in Nicotiana tabacum BY-2 cells, the overexpression does not affect the cells. Expression of His-tagged isozyme in Escherichia coli strain BL21(DE3)pLysS is not successful [Maruta 2010]; gene AtGulLO5, transgenic expression of the isozyme in Nicotiana tabacum BY-2 cells, the overexpression does not affect the cells. Expression of His-tagged isozyme in Escherichia coli strain BL21(DE3)pLysS is not successful [Maruta 2010]; expressed in Nicotiana benthamiana leaves [Aboobucker 2017]; expression in Nicothiana benthamiana [Aboobucker 2017]
Purification in Arabidopsis thaliana: cation exchange cholumn chromatography and nickel affinity column chromatography [Aboobucker 2017]
Names used in Arabidopsis thaliana: AtGulLO2 [Maruta 2010]; AtGulLO3 [Maruta 2010]; AtGulLO5 [Maruta 2010]; L-GulL oxidase [Maruta 2010]; L-gulono-1,4-lactone oxidase [Maruta 2010, Lisko 2013]; GLOase [Lisko 2013]; At5g11540 [Aboobucker 2017]; GulLO3 [Aboobucker 2017]; GulLO5 [Aboobucker 2017]; GulLO5 (isoform) [Aboobucker 2017]; L-gulono-1,4-lactone dehydrogenase [Aboobucker 2017]

Protein in Gluconobacter oxydans: strain DSM 4025 [Sugisawa 1995]
Reaction and mechanism in Gluconobacter oxydans: L-gulono-1,4-lactone + O2 = L-xylo-hex-2-ulono-1,4-lactone + H2O2 (product isomerizes spontaneously to L-ascorbate) [Sugisawa 1995]
Natural substrates and products in Gluconobacter oxydans: L-gulono-1,4-lactone + O2 -> L-xylo-hex-3-ulonolactone + H2O2 [Sugisawa 1995]
Substrates and products in Gluconobacter oxydans: D-glucose + phenazine methosulfate + O2 -> D-glucosone + ? (23.4% as active as L-gulono-1,4-lactone) [Sugisawa 1995]; D-mannose + phenazine methosulfate + O2 -> ? (6.4% as active as L-gulono-1,4-lactone) [Sugisawa 1995]; D-xylose + phenazine methosulfate + O2 -> D-xylosone + ? (6.4% as active as L-gulono-1,4-lactone) [Sugisawa 1995]; L-glucurono-1,4-lactone + phenazine methosulfate + O2 -> ? (6.4% as active as L-gulono-1,4-lactone) [Sugisawa 1995]; L-gulono-1,4-lactone + 2,6-dichlorophenolindophenol + O2 -> L-ascorbic acid + ? (enzyme is a dehydrogenase, not an oxidase) [Sugisawa 1995]; L-gulono-1,4-lactone + O2 -> L-xylo-hex-3-ulonolactone + H2O2 (product: product isomerizes spontaneously to L-ascorbate) [Sugisawa 1995]; L-gulono-1,4-lactone + phenazine methosulfate + O2 -> L-ascorbic acid + ? (enzyme is a dehydrogenase, not an oxidase) [Sugisawa 1995]
Inhibitors (-) in Gluconobacter oxydans: Cu(NO3)2 (0.19 mM concentration 12% inhibition, 0.38 mM concentration 76% inhibition and 0.89 mM concentration 100% inhibition) [Sugisawa 1995]; CuCl2 * 2H2O (0.19 mM concentration 16% inhibition, 0.38 mM concentration 92% inhibition and 0.89 mM concentration 100% inhibition) [Sugisawa 1995]; CuSO4 (0.19 mM concentration 20% inhibition, 0.38 mM concentration 80% inhibition and 0.89 mM concentration 100% inhibition) [Sugisawa 1995]; Fe2(SO4)3 (sub mM concentration slight inhibition) [Sugisawa 1995]; MgCl2 * 6H2O (sub mM concentration slight inhibition) [Sugisawa 1995]; MgSO4 * 7H2O (sub mM concentration slight inhibition) [Sugisawa 1995]; MnCl2 * 4H2O (0.38 mM and 0.89 mM concentration 100% inhibition) [Sugisawa 1995]; MnSO4 * 4-6H2O (0.38 mM and 0.89 mM concentration 100% inhibition) [Sugisawa 1995]; not inhibitory are: EDTA, sodium azide, monoiodoacetate, p-chloromercuribenzoate, NaHAsO4, sodium fluoride, KCN, hydroxyl ammonium sulfate, hydroxylamine, hydrazine monohydrate, hydrazinium dichloride, and 1,4-benzoquinone [Sugisawa 1995]; NiSO4 (sub mM concentration slight inhibition) [Sugisawa 1995]; TiCl2 (sub mM concentration slight inhibition) [Sugisawa 1995]; ZnCl2 (sub mM concentration slight inhibition) [Sugisawa 1995]; ZnSO4 (sub mM concentration slight inhibition) [Sugisawa 1995]
Localisation in Gluconobacter oxydans: soluble [Sugisawa 1995]
Subunits in Gluconobacter oxydans: trimer (alpha,beta,gamma, 1 * 61000 + 1 * 32500 + 1 * 16500, the largest is a flavoprotein, gel filtration with 0.1% SDS in buffer and SDS-PAGE) [Sugisawa 1995]
Molecular weight in Gluconobacter oxydans: 16500 Da (alpha,beta,gamma, 1 * 61000 + 1 * 32500 + 1 * 16500, the largest is a flavoprotein, gel filtration with 0.1% SDS in buffer and SDS-PAGE) [Sugisawa 1995]; 32500 Da (alpha,beta,gamma, 1 * 61000 + 1 * 32500 + 1 * 16500, the largest is a flavoprotein, gel filtration with 0.1% SDS in buffer and SDS-PAGE) [Sugisawa 1995]; 61000 Da (alpha,beta,gamma, 1 * 61000 + 1 * 32500 + 1 * 16500, the largest is a flavoprotein, gel filtration with 0.1% SDS in buffer and SDS-PAGE) [Sugisawa 1995]; 110000 Da (gel filtration) [Sugisawa 1995]
pH optimum in Gluconobacter oxydans: 7.5 [Sugisawa 1995]
Temperature range in Gluconobacter oxydans: 25-55 °C (no detectable optimum) [Sugisawa 1995]
pH stability in Gluconobacter oxydans: 6.5-9.2 [Sugisawa 1995]
Thermal stability in Gluconobacter oxydans: 55 °C (53% activity at 55 C) [Sugisawa 1995]

Protein in Gallus gallus: studied in [Wallace 1985, Kiuchi 1982, Nishikimi 1981, Nishikimi 1977, Maurice 2009]; embryo [Yew 1985]
Reaction and mechanism in Gallus gallus: L-gulono-1,4-lactone + O2 = L-xylo-hex-2-ulono-1,4-lactone + H2O2 (product isomerizes spontaneously to L-ascorbate) [Wallace 1985, Kiuchi 1982, Nishikimi 1981, Nishikimi 1977]
Natural substrates and products in Gallus gallus: L-gulono-1,4-lactone + O2 -> L-xylo-hex-3-ulonolactone + H2O2 [Wallace 1985, Nishikimi 1981, Nishikimi 1977]; L-gulono-1,4-lactone + O2 -> L-xylo-hex-3-ulonolactone + H2O2 (the enzyme has a configurational specificity for the hydroxyl group at C(2)) [Kiuchi 1982]
Substrates and products in Gallus gallus: L-gulono-1,4-lactone + O2 -> L-xylo-hex-3-ulonolactone + H2O2 (product: product isomerizes spontaneously to L-ascorbate) [Wallace 1985, Nishikimi 1981, Nishikimi 1977]; D-altrono-1,4-lactone + O2 -> ? (16% as active as L-gulono-1,4-lactone) [Kiuchi 1982]; D-mannono-1,4-lactone + O2 -> ? (64% as active as L-gulono-1,4-lactone) [Kiuchi 1982]; L-galactono-1,4-lactone + O2 -> L-ascorbic acid + H2O2 (90% as active as L-gulono-1,4-lactone) [Kiuchi 1982]; L-gulono-1,4-lactone + O2 -> L-xylo-hex-3-ulonolactone + H2O2 (the enzyme has a configurational specificity for the hydroxyl group at C-2; product: product isomerizes spontaneously to L-ascorbate) [Kiuchi 1982]
Cofactors in Gallus gallus: FAD (1 mol FAD per protein monomer) [Kiuchi 1982]; FAD (8alpha-(N1-histidyl)riboflavin is the cofactor structure determined by high-voltage paper electrophoresis) [Kiuchi 1982]; flavin (covalently bound, flavoenzyme) [Nishikimi 1981, Nishikimi 1977]
KM in Gallus gallus: 0.007 mM for L-gulono-1,4-lactone [Kiuchi 1982]
Specific activity in Gallus gallus: maximum activity in mesonephros at the 14th day of incubation, in metanephros increasing activity from the 6th to the 18th day of incubation, respectively, decreasing activity in liver and increasing activity in the yolk sac membrane [Yew 1985]; 3.43 µmol/min/mg (L-ascorbate synthesis) [Kiuchi 1982]
Function in Gallus gallus: physiological function (the effect of vitamin A deficiency in chicks on tissue ascorbic acid, plasma oxidant status and antioxidant capacity, and renal GULO oxidase activity in broiler chickens is investigated. Chicks are fed a practical diet with vitamin A (control) or the same diet without supplemental vitamin A from day-old to 23 or 30 days of age. Growth, feed intake, relative weights of bursa of Fabricius, liver, spleen and testis are significantly reduced in vitamin A-deficient chicks. Vitamin A deficiency depresses renal GULO activity between 20% to 30%) [Maurice 2009]
Localisation in Gallus gallus: microsome [Kiuchi 1982, Nishikimi 1981, Nishikimi 1977]
Source tissue in Gallus gallus: kidney [Wallace 1985, Kiuchi 1982, Nishikimi 1981, Nishikimi 1977, Maurice 2009]; kidney (embryo, mesonephros and metanephros) [Yew 1985]; vitelline membrane [Yew 1985]
Subunits in Gallus gallus: oligomer (x * 50000, SDS-PAGE) [Kiuchi 1982]
Molecular weight in Gallus gallus: 50000 Da (x * 50000, SDS-PAGE) [Kiuchi 1982]; 400000 Da (gel filtraton) [Kiuchi 1982]
pH optimum in Gallus gallus: 7.4 [Wallace 1985]; 7.5 (in phosphate-citrate buffer) [Kiuchi 1982]; 8 (in Tris-citrate buffer) [Kiuchi 1982]
Temperature optimum in Gallus gallus: 37 °C [Kiuchi 1982]
Application in Gallus gallus: molecular biology (short-term vitamin A deficiency in broiler chicks reduces GULO activity without concomittant changes in tissue ascorbic acid) [Maurice 2009]
Names used in Gallus gallus: GULO [Maurice 2009]; L-gulonolactone oxidase [Maurice 2009]

Protein in Mus musculus: mouse treated with clofibrate, a peroxisome proliferator [Braun 1999]; Gulo (P58710) (expression in HEK cells) [Ha 2004]; commentary [Kim 2006]; Gulo (P58710) [Li 2008]; studied in [Harrison 2010, Herbas 2010, Nejak-Bowen 2009]
Reaction and mechanism in Mus musculus: L-gulono-1,4-lactone + O2 = L-xylo-hex-2-ulono-1,4-lactone + H2O2 (product isomerizes spontaneously to L-ascorbate) [Braun 1999]
Natural substrates and products in Mus musculus: L-gulono-1,4-lactone + O2 -> L-xylo-hex-3-ulonolactone + H2O2 [Braun 1999]; examination of metabolic role of vitamin C synthesis in cells or animals that, during evolution, have lost the ability to make ascorbic acid [Ha 2004]
Substrates and products in Mus musculus: L-gulono-1,4-lactone + O2 -> L-xylo-hex-3-ulonolactone + H2O2 (product: product isomerizes spontaneously to L-ascorbate) [Braun 1999]; L-gulono-1,4-lactone + O2 -> L-xylo-hex-3-ulonolactone + H2O2 [Ha 2004]; L-glucono-1,4-lactone + O2 <=> L-xylo-hex-3-ulonolactone + H2O2 [Kim 2006]
Cofactors in Mus musculus: flavin (covalently bound, flavoenzyme) [Braun 1999]; FAD [Harrison 2010]
Specific activity in Mus musculus: clofibrate-treated mouse enzyme is 8.5fold as active as non-treated mouse enzyme in the microsome and 500fold as active in the peroxisome [Braun 1999]
Function in Mus musculus: malfunction (a deficiency in GULO expression results in the inability to produce vitamin C. Using a previously derived Gulo-expressing vector, which produces murine GULO under the control of the murine cytomegalovirus (mCMV) promoter, a recombinant helper-dependent adenovirus (HDAd-mCMV-Gulo) is constructed that can be used to correct this genetic defect. A human liver cell line (Hep G2) infected with the HDAd-mCMV-Gulo vector expresses GULO in a time- and gene dose-dependent manner. These cells also produce ascorbic acid when exogenous gulonolactone is supplemented in the medium. Likewise, Gulo(-/-) mice treated with HDAd-mCMV-Gulo express GULO in the liver and produce ascorbic acid) [Li 2008]; malfunction (gulonolactone oxidase knockout mice that are unable to synthesize their own ascorbic acid during development) [Harrison 2010]; malfunction (L-gulono-gamma-lactone dehydrogenase knockout mice are unable to synthesize ascorbic acid (vitamin C) and are not protected from malaria infection) [Herbas 2010]; physiological function (L-gulonolactone oxidase plays an important role in vitamin C biosynthesis) [Nejak-Bowen 2009]
Expression in Mus musculus: down-regulated (there is a dramatic decrease in L-gulonolactone oxidase expression in beta-catenin-deficient livers as compared with the wild type livers) [Nejak-Bowen 2009]
Localisation in Mus musculus: microsome (integral membrane protein in the endoplasmic reticulum) [Braun 1999]; soluble (recombinant enzyme) [Ha 2004]
Source tissue in Mus musculus: liver [Braun 1999, Kim 2006, Nejak-Bowen 2009]; liver (high expression of enzyme) [Ha 2004]
Temperature optimum in Mus musculus: 37 °C [Braun 1999]
Cloning in Mus musculus: expressen in endothelial cell [Kim 2006]
Application in Mus musculus: medicine (a gene therapy approach can be successfully employed in the treatment and further study of vitamin C deficiency in scurvy-prone mammals) [Li 2008]
Names used in Mus musculus: GULO [Kim 2006, Li 2008, Harrison 2010, Herbas 2010]; L-gulono-1,4-lactone oxidase [Kim 2006]; gulonolactone oxidase [Li 2008, Harrison 2010]; L-gulono-gamma-lactone dehydrogenase [Herbas 2010]

Protein in Protopterus annectens: A0A067XNL8 [Ching 2014]
Natural substrates and products in Protopterus annectens: L-gulono-1,4-lactone + O2 -> L-ascorbate + H2O2 (during the catalytic reaction by Gulo, flavin accepts 2 electrons from the substrate l-gulono-gamma-lactone, thus undergoing a reduction, followed by oxidation through molecular oxygen, with the reaction presumably involving the ALO domain. Through this process, 2-oxo-l-gulono-gamma-lactone and hydrogen peroxide are produced, and L-ascorbic acid is formed by nonenzymatic isomerisation of the former product) [Ching 2014]
Cofactors in Protopterus annectens: FAD (the flavin adenine dinucleotide (FAD) binding domain comprises amino acids 21-155. FAD binds to the FAD binding domain via an 8-alpha-(N3-histidyl)-riboflavin linkage at the conserved histidine residue at position 54. During the catalytic reaction by Gulo, flavin accepts 2 electrons from the substrate l-gulono-gamma-lactone, thus undergoing a reduction, followed by oxidation through molecular oxygen, with the reaction presumably involving the ALO domain) [Ching 2014]
Function in Protopterus annectens: metabolism (the enzyme catalyzes the last step of L-ascorbate biosynthesis) [Ching 2014]; physiological function (GULO is a microsomal enzyme that catalyzes the aerobic conversion of gulonolactone to ascorbate, with the production of hydrogen peroxide. Desiccation induces Protopterus annectens to estivate, and six months of estivation lead to drastic decreases in gulo/Gulo expression and ascorbate concentration in the kidney. But high concentrations of ascorbate and ascorbate/dehydroascorbate are maintained in the brain during estivation, probably resulting from in situ ascorbate synthesis. The ability to synthesize ascorbate to ameliorate oxidative stress directly in the brain might contribute to the ability of the fish to undergo prolonged estivation on land. Ascorbate might act as an antistress agent since estivation can be a stressful event to the brain. For instance, ammonia excretion is impeded during the induction and maintenance phases of estivation due to a lack of water) [Ching 2014]
Expression in Protopterus annectens: down-regulated (drastic decreases in gulo mRNA expression as well as Gulo protein abundance in the kidney after 6 months of estivation) [Ching 2014]; no significant changes in mRNA expression levels and protein abundances of gulo/Gulo in the brain during estivation and arousal, overview [Ching 2014]
Localisation in Protopterus annectens: microsome [Ching 2014]
Source tissue in Protopterus annectens: brain (no significant changes in mRNA expression levels and protein abundances of gulo/Gulo in the brain during estivation and arousal, overview) [Ching 2014]; kidney (high expression level, reducing effects of estivation on gulo/Gulo expression in the kidney, overview) [Ching 2014]; Gulo activity from the kidney is 32fold higher than that from the brain. No enzyme expression in liver, quantitative enzyme expression analysis in brain and kidney during estivation compared to non-estivation periods, overview [Ching 2014]
Subunits in Protopterus annectens: x * 51400, about, sequence calculation [Ching 2014]; the two main domains in the Gulo protein include the flavin adenine dinucleotide (FAD) binding domain, aa 21-155, and the D-arabinono-1,4-lactone oxidase (ALO) activity domain, aa 180-350 [Ching 2014]
Cloning in Protopterus annectens: gene gulo, cloned from kidney, DNA and amino acid sequence determination and analysis, phylogenetic analysis, quantitative real-time PCR expression analysis [Ching 2014]
Names used in Protopterus annectens: GULO [Ching 2014]; L-gulono-gamma-lactone oxidase [Ching 2014]

References:
[Braun 1999] Braun, L.; Mile, V.; Schaff, Z.; Csala, M.; Kardon, T.; Mandl, J.; Banhegyi, G. Induction and peroxisomal appearance of gulonolactone oxidase upon clofibrate treatment in mouse liver (1999), FEBS Lett., 458, 359-362.
[Krasnov 1998] Krasnov, A.; Reinisalo, M.; Pitk§nen, T.I.; Nishikimi, M.; M¸lsa, H. Expression of rat gene L-gulono-gamma-lactone oxidase, the key enzyme of L-ascorbic acid biosynthesis, in guinea pig cells and in teleost fish rainbow trout (Oncorhynchus mykiss) (1998), Biochim. Biophys. Acta, 1381, 241-248.
[Puskas 1998] Puskas, F.; Braun, L.; Csala, M.; Kardon, T.; Marcolongo, P.; Benedetti, A.; Mandl, J.; Banhegyi, G. Gulonolactone oxidase activity-dependent intravesicular glutathione oxidation in rat liver microsomes (1998), FEBS Lett., 430, 293-296.
[Yagi 1997] Yagi, K.; Nishimi, M. Expression of recombinant L-gulono-gamma-lactone oxidase (1997), Methods Enzymol., 279, 24-29.
[Sugisawa 1995] Sugisawa, T.; Ojima, S.; Matzinger, P.K.; Hoshino, T. Isolation and characterization of a new vitamin C producing enzyme (L-gulono-gamma-lactone dehydrogenase) of bacterial origin (1995), Biosci. Biotechnol. Biochem., 59, 190-196.
[Fujitsuka 1993] Fujitsuka, N.; Yokozawa, T.; Oura, H.; Akao, T.; Kobashi, K.; Ienaga, K.; Nakamura, K. L-Gulono-gamma-lactone oxidase is the enzyme responsible for the production of methylguanidine in the rat liver (1993), Nephron, 63, 445-451.
[Koshizaka 1988] Koshizaka, T.; Nishikimi, M.; Ozawa, T.; Yagi, K. Isolation and sequence analysis of a complementary DNA encoding rat liver L-gulono-gamma-lactone oxidase, a key enzyme for L-ascorbic acid biosynthesis (1988), J. Biol. Chem., 263, 1619-1621.
[Wallace 1985] Wallace, C.A.; Jenness, R.; Mullin, R.J.; Herman, W.S. L-gulonolactone oxidase is present in the invertebrate, Limulus polyphemus (1985), Experientia, 41, 485-486.
[Yew 1985] Yew, M.S. Biosynthesis of ascorbic acid in chick embryos (1985), Experientia, 41, 943-944.
[Kiuchi 1982] Kiuchi, K.; Nishikimi, M.; Yagi, K. Purification and characterization of L-gulonolactone oxidase from chicken kidney microsomes (1982), Biochemistry, 21, 5076-5082.
[Nishikimi 1981] Nishikimi, M.; Yamauchi, N.; Kiuchi, K.; Yagi, K. Homology of L-gulonolactone oxidase of species belonging to Mammalia, Aves, and Amphibia (1981), Experientia, 37, 479-480.
[Nishikimi 1979] Nishikimi, M. L-Gulono-gamma-lactone oxidase (rat and goat liver) (1979), Methods Enzymol., 62, 24-30.
[Nishikimi 1977] Nishikimi, M.; Kiuchi, K.; Yagi, K. Detection of L-gulono-gamma-lactone oxidase on SDS-polyacrylamide gels by the fluorescence of its covalently bound flavin (1977), FEBS Lett., 81, 323-325.
[Nishikimi 1976] Nishikimi, M.; Tolbert, B.M.; Udenfriend, S. Purification and characterization of L-gulono-gamma-lactone oxidase from rat and goat liver (1976), Arch. Biochem. Biophys., 175, 427-435.
[Ayaz 1976] Ayaz, K.M.; Jenness, R.; Birney, E.C. An improved assay for L-gulonolaction oxidase (1976), Anal. Biochem., 72, 161-171.
[Kenney 1976] Kenney, W.C.; Edmondson, D.E.; Singer, T.P. Identification of the covalently bound flavin of L-gulono-gamma-lactone oxidase (1976), Biochem. Biophys. Res. Commun., 71, 1194-1200.
[Nakagawa 1975] Nakagawa, H.; Asano, A.; Sato, R. Ascorbate-synthesizing system in rat liver microsomes. II. A peptide-bound flavin as the prosthetic group of L-gulono-gamma-lactone oxidase (1975), J. Biochem., 77, 221-232.
[Nakagawa 1970] Nakagawa, H.; Assano, A. Ascorbate synthesizing system in rat liver microsomes. I. Gulonolactone-reducible pigment as a prosthetic group of gulonolactone oxidase (1970), J. Biochem., 68, 737-746.
[Eliceiri 1969] Eliceiri, G.L.; Lai, E.K.; McCay, P.B. Gulonolactone oxidase. Solubilization, properties, and partial purification (1969), J. Biol. Chem., 244, 2641-2645.
[Ha 2004] Ha, M.N.; Graham, F.L.; D'Souza, C.K.; Muller, W.J.; Igdoura, S.A.; Schellhorn, H.E. Functional rescue of vitamin C synthesis deficiency in human cells using adenoviral-based expression of murine l-gulono-gamma-lactone oxidase (2004), Genomics, 83, 482-492.
[Radzio 2003] Radzio, J.A.; Lorence, A.; Chevone, B.I.; Nessler, C.L. L-Gulono-1,4-lactone oxidase expression rescues vitamin C-deficient Arabidopsis (vtc) mutants (2003), Plant Mol. Biol., 53, 837-844.
[Kim 2006] Kim, H.J.; Lee, S.I.; Lee, D.H.; Smith, D.; Jo, H.; Schellhorn, H.E.; Boo, Y.C. Ascorbic acid synthesis due to L-gulono-1,4-lactone oxidase expression enhances NO production in endothelial cells (2006), Biochem. Biophys. Res. Commun., 345, 1657-1662.
[Li 2008] Li, Y.; Shi, C.; Mossman, K.; Rosenfeld, J.; Boo, Y.; Schellhorn, H. Restoration of vitamin C synthesis in transgenic Gulo-/- mice by helper-dependent adenovirus-based expression of gulonolactone oxidase (2008), Hum. Gene Ther., 19, 1349-1357.
[Maurice 2009] Maurice, D.; Lightsey, S.; Toler, J.; Abudabos, A.; Lindler, H. L-gulonolactone oxidase activity, tissue ascorbic acid and total antioxidant capacity in vitamin A-deficient chickens, gallus gallus (2009), J. Poultry Sci., 46, 13-18.
[Harrison 2010] Harrison, F.E.; Meredith, M.E.; Dawes, S.M.; Saskowski, J.L.; May, J.M. Low ascorbic acid and increased oxidative stress in gulo(-/-) mice during development (2010), Brain Res., 1349, 143-152.
[Herbas 2010] Herbas, M.S.; Suzuki, H. Vitamin C deficiency fails to protect mice from malaria (2010), Exp. Anim., 59, 239-243.
[Nejak-Bowen 2009] Nejak-Bowen, K.N.; Zeng, G.; Tan, X.; Cieply, B.; Monga, S.P. Beta-catenin regulates vitamin C biosynthesis and cell survival in murine liver (2009), J. Biol. Chem., 284, 28115-28127.
[Maruta 2010] Maruta, T.; Ichikawa, Y.; Mieda, T.; Takeda, T.; Tamoi, M.; Yabuta, Y.; Ishikawa, T.; Shigeoka, S. The contribution of Arabidopsis homologs of L-gulono-1,4-lactone oxidase to the biosynthesis of ascorbic acid (2010), Biosci. Biotechnol. Biochem., 74, 1494-1497.
[Ching 2014] Ching, B.; Ong, J.L.; Chng, Y.R.; Chen, X.L.; Wong, W.P.; Chew, S.F.; Ip, Y.K. L-gulono-gamma-lactone oxidase expression and vitamin C synthesis in the brain and kidney of the African lungfish, Protopterus annectens (2014), FASEB J., 28, 3506-3517 .
[Lisko 2013] Lisko, K.A.; Torres, R.; Harris, R.S.; Belisle, M.; Vaughan, M.M.; Jullian, B.; Chevone, B.I.; Mendes, P.; Nessler, C.L.; Lorence, A. Elevating vitamin C content via overexpression of myo-inositol oxygenase and l-gulono-1,4-lactone oxidase in Arabidopsis leads to enhanced biomass and tolerance to abiotic stresses (2013), In Vitro Cell. Dev. Biol. Plant, 49, 643-655 .
[Aboobucker 2017] Aboobucker, S.I.; Suza, W.P.; Lorence, A. Characterization of two Arabidopsis L-gulono-1,4-lactone oxidases, AtGulLO3 and AtGulLO5, involved in ascorbate biosynthesis (2017), React. Oxyg. Species (Apex), 4, 389-417 .